Dodecanoic acid + Malonyl-CoA + Glycine <=> 4-Keto-2-undecylpyrroline + 2 H2O + 2 CO2 + CoA
KEGG reaction R11664

Equation:
Dodecanoic acid + Malonyl-CoA + Glycine <=> 4-Keto-2-undecylpyrroline + 2 H2O + 2 CO2 + CoA

Compounds:
H2O (C00001, H2O)
CoA (C00010, C21H36N7O16P3S)
CO2 (C00011, CO2)
Glycine (C00037, C2H5NO2)
Malonyl-CoA (C00083, C24H38N7O19P3S)
Dodecanoic acid (C02679, C12H24O2)
4-Keto-2-undecylpyrroline (C21573, C15H27NO)

Pathways:
Prodigiosin biosynthesis (map00333)
Metabolic pathways (map01100)
Biosynthesis of secondary metabolites (map01110)

Modules:
Undecylprodigiosin biosynthesis, L-proline => undecylprodigiosin (M00838)

Orthologs:
polyketide synthase (redL, K21792)

Comment:
multi-step reaction
